Reaction: H2O2 + Phloretate <-> 2 H2O + Oxidized donor (SABIO-RK)

Armoracia rusticana: peroxidase (EC 1.11.1.7), PRXC1C (P15233), PRXC1B (P15232). Source: Kinetic characterization of phenol and aniline derivates as substrates of peroxidase (PMID 15493874).
  - H2O2 + Phloretate => Oxidized donor + H2O; pH 7; rate const. 1.7e+07 ± 1.4e+06 M^-1 s^-1, rate const. 3e+04 ± 3000 M^-1 s^-1, rate const. 330 ± 40 s^-1, Km(Phloretate) 0.0097 ± 0.0012 M, Km(H2O2) 1.7e-05 ± 2e-06 M, concentration(unknown compound) 1e-10 to 1e-09 M, rate const. 2170 ± 121 s^-1, kcat 300 ± 20 s^-1
Equus caballus: enzyme. Source: Reactivity study on microperoxidase-8 (PMID 14505079).
  - H2O2 + Phloretate => H2O + Oxidized donor; tissue heart; rate law Michaelis-Menten; pH 5, 25 °C; concentration(Phloretate) 0 to 0.045 M, kcat/Km(Phloretate) 5050 ± 750 M^-1 s^-1, kcat 26.9 ± 1.6 s^-1, concentration(unknown compound) 5e-06 M, Km(Phloretate) 0.0053 ± 0.001 M, concentration(H2O2) 0.013 to 0.09 M